Norbixin
KEGG compound C08608

Properties
  Formula: C24H28O4
  Exact mass: 380.1988
  Mol weight: 380.48

Classification
  Lipids > PR  Prenol lipids > PR01 Isoprenoids > PR0107 C40 isoprenoids (tetraterpenes)

Cross-references
  CAS: 542-40-5
  PubChem: 10801
  LIPIDMAPS: LMPR01070209
  KNApSAcK: C00003782
  NIKKAJI: J12.714K
